SynGO synapse annotation of Rpl34
GO-CAM causal activity model. Organism: Mus musculus.
Rationale: 14/5/2018 Pim rule: NAS_CPLX_2 rationale: Polyribosomes are present in dendritic spines (PMID:12165474, electron microscopy). The ribosome is the central holoenzyme in the process of "translation (GO:0006412)". RL34 is a generally accepted constituent of the ribosome that together with other ribosomal subunits contributes to the intrinsic activity of the ribosomal complex.. No functions of RL34 are known independent from the ribosomal complex. Inference to term "translation (GO:0006412)" occurs_in "postsynapse (GO:0098794:)" is trivial. C_ref CC: PMID:12165474 (dendritic spine head) P_inf CC: SynGO ID #3185 P_inf CC additional: - Biesemann et al.(2014), PMID:24413018, TableS1, prep:synapse - Bayes et al.(2012), PMID:23071613, TableS1, prep:psd Complex membership: RL34 protein is a fixed member of the 60S ribosomal subunit complex. - Shown in crystal structure (PMID:28138070, see Fig.1, name: el34) - GO annotations to "structural constituent of ribosome (GO:0003735)" (ISO and IEA). Experimental description: "In-depth protein profiling of the postsynaptic density from mouse hippocampus using data-independent acquisition proteomics."

Annotated activities:
1. activity of Rpl34 [author statement without traceable support: PMID 25211037]
   part of: translation at postsynapse [PMID 25211037]

Gene products: Rpl34